Paper: PMC13239623
Pathway figure: Hypothetical biosynthesis pathway for piperine
